A human disease entry

Genes
* (EPP1) FECH (ferrochelatase)
* (EPP2) CLPX (caseinolytic mitochondrial matrix peptidase chaperone subunit X)
* (CEP) UROS (uroporphyrinogen III synthase)
* (HEP) UROD (uroporphyrinogen decarboxylase)
* (XLDPP) ALAS2 (5'-aminolevulinate synthase 2)

Pathways
* Porphyrin metabolism (hsa00860)
* Biosynthesis of cofactors (hsa01240)

Drugs
* Afamelanotide acetate

Name of this disease: Erythropoietic porphyria
KEGG disease H00201
Category: Inherited metabolic disorder

Erythropoietic protoporphyria (EP) is an inborn error of heme biosynthesis porphyrin metabolism caused by deficiency of enzymes of porphyrin metabolism. Porphyrias are divided into erythropoietic and hepatic according to the predominant porphyrin-accumulating tissue. Three different erythropoietic porphyrias (EP) have been described: erythropoietic protoporphyria (EPP) the most frequent, congenital erythropoietic porphyria (CEP) /Gunther Disease, and the very rare hepatoerythropoietic porphyria (HEP). The symptoms include photosensitivity and hemolytic anemia. ALAS deficiency is responsible for X-linked sideroblastic anemia.

Parent group
* Porphyria

Subgroups
* Erythropoietic protoporphyria (EPP)
* Congenital erythropoietic porphyria (CEP)
* Gunther Disease
* Hepatoerythropoietic porphyria (HEP)

Classification
* Human diseases in ICD-11 classification > 05 Endocrine, nutritional or metabolic diseases > Metabolic disorders > Inborn errors of metabolism > 5C58  Inborn errors of porphyrin or heme metabolism

Cross-references
* ICD-11: 5C58.12
* MeSH: D017092
* OMIM: 177000 618015 263700 176100 300752

References
* Richard E et al. Erythropoietic porphyrias: animal models and update in gene-based therapies. Curr Gene Ther 8:176-86 (2008) doi:10.2174/156652308784746477
* Gross U et al. Erythropoietic and hepatic porphyrias. J Inherit Metab Dis 23:641-61 (2000) doi:10.1023/A:1005645624262
* Gouya L et al. Contribution of a common single-nucleotide polymorphism to the genetic predisposition for erythropoietic protoporphyria. Am J Hum Genet 78:2-14 (2006) PMID:16385445 [EPP1]
* Ohgari Y et al. Ferrochelatase consisting of wild-type and mutated subunits from patients with a dominant-inherited disease, erythropoietic protoporphyria, is an active but unstable dimer. Hum Mol Genet 14:327-34 (2005) PMID:15574461 [EPP1]
* Yien YY et al. Mutation in human CLPX elevates levels of delta-aminolevulinate synthase and protoporphyrin IX to promote erythropoietic protoporphyria. Proc Natl Acad Sci U S A 114:E8045-E8052 (2017) PMID:28874591 [EPP2]
* Xu W et al. Molecular basis of congenital erythropoietic porphyria: mutations in the human uroporphyrinogen III synthase gene. PMID:8829650 [CEP]
* Garey JR et al. A point mutation in the coding region of uroporphyrinogen decarboxylase associated with familial porphyria cutanea tarda. Blood 73:892-5 (1989) PMID:2920211 [HEP]
* To-Figueras J et al. ALAS2 acts as a modifier gene in patients with congenital erythropoietic porphyria. Blood 118:1443-51 (2011) PMID:21653323 [XLDPP]
* Whatley SD et al. C-terminal deletions in the ALAS2 gene lead to gain of function and cause X-linked dominant protoporphyria without anemia or iron overload. Am J Hum Genet 83:408-14 (2008) PMID:18760763 [XLDPP]
